Amantadine
Mus musculus, Comparative Toxicogenomics Database, MeSH D000547

Effects on cell and tissue processes:
- Amantadine results in decreased locomotory exploration behavior (PMID 20575081)
- Amantadine results in increased negative regulation of locomotion involved in locomotory behavior (PMID 20575081)
